dltABCDE
Bacillus subtilis 168, DBTBS 4.1

Genes; Synonyms; Direction; Genome position; function, COG ID and conserved groups, where given
dltA; dae; +; 3952275..3953786; COG1020Q; dltA-BAC dltA-STA
dltB; ipa-4r; +; 3953783..3954970; COG1696M
dltC; ipa-3r; +; 3954987..3955223; COG0236IQ; dltC-BAC dltC-LAB dltC-STA dltC-STR
dltD; ipa-2r; +; 3955223..3956401; COG3966M; x0213-BAC
dltE; ipa-1r; +; 3956492..3957250; COG3967M
Operon evidence: Northern blotting (5.0 kb transcript)
Reference: Perego M, et al. (1995), Serizawa M, et al. (2005)
Comments:
Binding factor
Regulation; Location; Absolute position; Binding seq.(cis-element); Experimental evidence
SigD; Promoter; ND; 3951975..3952022; ATAAAGATTCATTTTCAAAAACATACGCCGATATATTAATTTGAGGGA
Perego M, et al. (1995): DB RG
SigX; Promoter; -38:+12; 3952033..3952082; AAAATGAAACTTTTTGAGCATCTGATCGTCAAATAATCATGTGATTGTCG
Cao M & Helmann JD (2004): ROMA RG PE
Spo0A; Positive; +1:+21; 3952071..3952091; ATGTGATTGTCGAAAAAACGG
Perego M, et al. (1995): DB FT
Terminator sequence; Absolute position; Position from stop codon; Free energy [kcal/mol]
Downstream of
AACACGCAGGAGAATTAATTTCTCCTGCTTTTTTCATATGAAT >>>>>>>>> <<<<<<<<<
dltE
